# HutC regulon

Organism: Rhizobium leguminosarum bv. viciae 3841
Source: RegPrecise 3
Regulator type: Transcription factor
Regulation mode: repressor
Size: 12 genes in 4 operons
Method: comparative genomics reconstruction; positions are relative to the first gene's start codon

Regulated operons:
- hutC. Site: CTTTTGACTATACAAATA at -143 (score 4.3). Genes: hutC (pRL100361): Histidine utilization repressor, GntR family.
- COG834 (HisJ)-COG4160 (ArtM)-COG765 (HisM)-COG1126 (GlnQ). Site: TATTTGTATAGTCAAAAG at -102 (score 4.3). Genes: COG834 (HisJ) (pRL100360): ABC amino acid transporter, periplasmic binding protein; COG4160 (ArtM) (pRL100359): ABC amino acid transporter, permease component; COG765 (HisM) (pRL100358): ABC amino acid transporter, permease component; COG1126 (GlnQ) (pRL100357): ABC amino acid transporter, ATPase component.
- hutF-hutC. Sites: CTTATGCCAAAACATGTA at -106 (score 3.6); AACATGTATATACATAAT at -96 (score 5.6). Genes: hutF (pRL110207): Formiminoglutamic iminohydrolase (EC 3.5.3.13); hutC (pRL110208): Histidine utilization repressor, GntR family.
- hutI-hutH-hutG-hutU-hutD. Site: ATTATGTATATACATGTT at -44 (score 5.6). Genes: hutI (pRL110206): Imidazolonepropionase (EC 3.5.2.7); hutH (pRL110205): Histidine ammonia-lyase (EC 4.3.1.3); hutG (pRL110204): N-formylglutamate deformylase (EC 3.5.1.68); hutU (pRL110203): Urocanate hydratase (EC 4.2.1.49); hutD (pRL110202): Conserved hypothetical protein related to histidine degradation.

Biological process: Histidine utilization
Effector: cis-Urocanic acid
Regulator family: GntR/Others
Regulator locus tag: pRL100361, pRL110210, pRL110208
Regulog: HutC - Rhizobiales
